2-methylcitrate dehydratase (prpD, PA0792)

Organism: Pseudomonas aeruginosa PAO1
General function: Involved in 2-methylcitrate dehydratase activity
Specific function: Catalyzes the dehydration of 2-methylcitrate to 2- methyl-cis-aconitate. Also seems to be responsible for the residual aconitase activity of the acnAB-null strain

Metabolites
(2S,3S)-2-hydroxybutane-1,2,3-tricarboxylate; Cis-2-Methylaconitate; Methylcitric acid; Water

Gene Ontology
Function: 2 iron, 2 sulfur cluster binding; 2-methylcitrate dehydratase activity; binding; carbon-oxygen lyase activity; catalytic activity; hydro-lyase activity; iron-sulfur cluster binding; lyase activity; metal cluster binding
Process: carboxylic acid metabolic process; cellular metabolic process; metabolic process; monocarboxylic acid metabolic process; organic acid metabolic process; oxoacid metabolic process; propionate catabolic process; propionate catabolic process, 2-methylcitrate cycle; propionate metabolic process